# SNARE complex (Stx3, Snap25, Vamp2, Cplx1)

Organism: Rattus norvegicus
Source: CORUM
Cell line: brain
Purification: far western blotting
Reference: PMID 15975093

SNARE (N-ethylmaleimide-sensitive factor attachment protein receptor) complexes are responsible for membrane fusion in the secretory pathway.

Subunits (4):
- Cplx1 (complexin 1): Complexin-1
- Snap25 (synaptosome associated protein 25): Synaptosomal-associated protein 25
- Stx3 (syntaxin 3): Syntaxin-3
- Vamp2 (vesicle-associated membrane protein 2): Vesicle-associated membrane protein 2

Functions: vesicle fusion; synaptic vesicle transport; synaptic vesicle exocytosis
